ANR2 (SGD:S000001530)
Organism: Saccharomyces cerevisiae S288C
Type: Gene Ontology causal activity model

Annotated activities:
- ANR2 has no recorded biological process [no data found: GO_REF:0000015]
- ANR2 has no recorded molecular function [no data found: GO_REF:0000015]
Other statements:
- ANR2 (located in cytoplasm) [high throughput direct assay: PMID 14562095]
- ANR2 (located in endoplasmic reticulum) [high throughput direct assay: PMID 26928762]
- ANR2 (located in lipid droplet) [direct assay: PMID 24868093]